a201a biosynthetic gene cluster from Marinactinospora thermotolerans (MIBiG BGC0001138)

Organism: Marinactinospora thermotolerans (NCBI taxon 531310)
Biosynthetic class: other, nucleoside
Locus: JN651966.1. Evidence linking the locus to the compound: Knock-out studies
Annotation: completeness complete, quality questionable.

Compounds
- a201a: C37H50N6O14, 802.3385 Da; SMILES CN(C)C1=C2C(N([C@H]3[C@H](O)[C@H](NC(/C(C)=C/C4=CC=C(O[C@@H]([C@@H](O)[C@H]/5O)OC5=C(CO[C@@H]6[C@@H](O)[C@@H](OC)[C@H](OC)[C@@H](C)O6)/OC)C=C4)=O)[C@@H](CO)O3)C=N2)=NC=N1; bioactivity: antibacterial; database ids pubchem:6441582

Genes, in cluster order
- AET51836.1: putative uncharacterized protein
- AET51837.1: putative iron-sulfur protein
- AET51838.1: putative uncharacterized protein. predicted role: other
- AET51839.1: GntR family transcriptional regulator. predicted role: regulatory
- AET51840.1: peptidase S15. predicted role: biosynthetic, additional; domains PF00561, Peptidase_S9
- AET51841.1: putative uncharacterized protein. predicted role: biosynthetic, additional
- AET51842.1: putative uncharacterized protein
- AET51843.1: NTP-pyrophosphohydrolase
- AET51844.1: oxireductase. predicted role: biosynthetic, additional
- AET51845.1: aminotransferase. predicted role: biosynthetic, additional; domains DegT_DnrJ_EryC1
- AET51846.1: N-methyltransferase
- AET51847.1: GDP-D-manose-4,6-dehydratase. predicted role: biosynthetic, additional; domains RmlD_sub_bind
- AET51848.1: acyltransferase. predicted role: biosynthetic, additional; domain order PKS_AT
- AET51849.1: glycosyltransferase. predicted role: biosynthetic, additional; domains Glycos_transf_1
- AET51850.1: oxidoreductase
- AET51851.1: ABC transporter. predicted role: transport
- AET51852.1: glucokinase
- AET51853.1: transglycosylse
- AET51872.1: NAD-dependent epimerase/dehydratase. predicted role: biosynthetic, additional
- AET51854.1: acyl carrier protein. predicted role: biosynthetic, additional; domain order PKS_PP
- AET51855.1: ketoacyl synthase 1. predicted role: biosynthetic, additional; domain order PKS_KS(Modular-KS)
- AET51856.1: putative uncharacterized protein
- AET51857.1: CoA-ligase. predicted role: biosynthetic, additional; domain order AMP-binding
- AET51858.1: ACP. predicted role: biosynthetic, additional; domain order PP-binding
- AET51859.1: 3-ketoacyl ACP dehydratase
- AET51860.1: phosphotransferase
- AET51861.1: 3-ketoacyl ACP reductase. predicted role: biosynthetic, additional; domain order PKS_KR
- AET51862.1: glycosyltransferase. predicted role: biosynthetic, additional; domains MGT
- AET51863.1: methyltransferase. predicted role: biosynthetic, additional
- AET51864.1: putative chorismate pyruvate-lyase
- AET51865.1: methyltransferase
- AET51866.1: transmembrane protein. predicted role: transport
- AET51867.1: oxidoreductase
- AET51868.1: methyltransferase
- AET51869.1: inositol-phosphate phosphatase. predicted role: biosynthetic, additional
- AET51870.1: putative gas vesicle synthesis protein
- AET51871.1: putative gas vesicle synthesis protein

References: PMID 22064543